Organism: Homo sapiens
Source: DisGeNet, disease

Members (67):
ABCC2, ANK3, AQP4, ATP2A2, BDNF, BECN1, CASP1, CASP3, CASP8, CAT, CCL2, CCL3, CCR10, CCR2, CCR3, CCR7, CCR8, CCR9, CD40, CDH2, CNR1, CRH, DMD, EIF2AK2, EIF2AK3, EIF2S1, EPO, FOS, GAP43, GDNF, GRIA2, GRM1, GRM5, HMOX1, HSPB1, IL1RN, JUN, JUNB, JUND, KCNK5, KCNMA1, LAMP2, MEF2C, NGF, NOS1, NOS2, NTF3, NTRK2, NTRK3, PDXK
PNPO, PTGS2, PTK2B, RET, SCN8A, SLC12A5, SLC8A1, SLC8A3, SNTA1, SRC, SSTR1, SSTR2, SSTR3, SSTR4, SSTR5, TNF, VEGFA

Category: Status Epilepticus, Subclinical